Curated chemical-gene interactions, Comparative Toxicogenomics Database
Organism: Homo sapiens

Interactions in context:
- GSTA1 protein affects the metabolism of and results in decreased activity of the compound (PMID 11535243, 15797627, 8069858)
- GSTA1 protein polymorphism results in increased susceptibility to the compound (PMID 11535243)
- GSTP1 protein affects the metabolism of and results in decreased activity of the compound (PMID 8069858)

Compound: 2-(acetoxyamino)-1-methyl-6-phenylimidazo(4,5-b)pyridine (MeSH C096092)
